Extracellular vesicle-mediated signaling in recipient cells
Homo sapiens pathway, WikiPathways WP2870
Classified as: nervous system disease; cancer; signaling pathway

Protein sorting during formation of multivesicular bodies results in packaging of key molecules in exosomes. Exosomes bound-signaling ligands once released from host cells interacts with the receptors on the recipient cells to induce downstream signaling cascades pivotal in the initiation and progression of cancer. This horizontal transfer of proteomic content of exosomes can mediate signaling pathways including Wnt, PI3K and TGF-beta in recipient cells.

Proteins on this pathway have targeted assays available via the CPTAC Assay Portal.

How the pathway is wired (the order is not curated; it follows the arrows of the diagram):
1. WNT leads to Frizzled
2. Frizzled leads to (APC, CTNNB1, AXIN1)
3. (APC, CTNNB1, AXIN1) leads to vesicle
4. (TGFB2, TGFB3, TGFB1) leads to (TGFBR3, TGFBR1, TGFBR2)
5. (TGFBR3, TGFBR1, TGFBR2) leads to (SMAD3, SMAD2, SMAD4)
6. (SMAD3, SMAD2, SMAD4) leads to vesicle
7. HGF leads to HGFR (MET)
8. HGFR (MET) leads to (NRAS, KRAS, HRAS)
9. (NRAS, KRAS, HRAS) leads to RAF1
10. RAF1 leads to MAPK
11. MAPK leads to vesicle
12. RTK ligand leads to RTK
13. RTK leads to PI3K
14. PI3K leads to AKT1
15. AKT1 leads to vesicle
16. vesicle leads to EGFRvIII; Exosome; Mutant KRAS (TGFA, MFGE8, WNT5A, MTOR {P}, ERBB2, TSPAN8, TGFB1, CD133 (PROM1), EGFR, DKK4, WNT3A, AKT1 {P})

Members (29): NRAS, RAF1, MET, TGFA, SMAD3, APC, MFGE8, CTNNB1, TGFBR3, WNT5A, TGFBR1, KRAS, TGFB2, MTOR, ERBB2, TSPAN8, SMAD2, TGFB1, SMAD4, HRAS, AXIN1, TGFB3, PROM1, TGFBR2, EGFR, HGF, DKK4, WNT3A, AKT1

Diagram labels: Host cell; Multivesicular bodies; Packaging of proteins; Recipient cell; Exosome mediated signal transduction
References:
- Gangoda L et al. (2014) Extracellular vesicles including exosomes are mediators of signal transduction: Are they protective or pathogenic? Proteomics. PMID 25307053